Fkrp mouse PMID:28860175
GO-CAM causal activity model. Organism: Mus musculus.

Activities:
1. activity of Fkrp [PMID 28860175]
   occurs in: medial head of gastrocnemius [PMID 28860175]
   is causally upstream of or within muscle contraction [PMID 28860175]

Gene products: Fkrp